Pathway figure: Wnt signaling pathways and the biology of sclerostin.Notes: (A) Canonical Wnt signaling: in the absence of sclerostin, Wnt binds to LRP 5/6 and its co-receptor, frizzled
Paper: Sclerostin inhibition: a novel therapeutic approach in the treatment of osteoporosis. Arti D Shah, et al. Int J Womens Health. 2015;7:565-580. PMC4459616, F1
Possible Homo sapiens genes, matched automatically to the figure's text: LRP6, LRP5, GSK3B, CTNNB1
Possible Mus musculus genes, matched automatically to the figure's text: Lrp6, Lrp5, Ctnnb1

Caption: Wnt signaling pathways and the biology of sclerostin.Notes: (A) Canonical Wnt signaling: in the absence of sclerostin, Wnt binds to LRP 5/6 and its co-receptor, frizzled. This results in phosphorylation of the cytoplasmic tail of LRP 5/6, which allows axin to bind the receptor complex Axin binding leads to inhibition of GSK-3β, which normally functions to target β-catenin for degradation. Therefore, cytoplasmic levels of β-catenin increase and are translocated to the nucleus, where they bind to DNA binding proteins and activate target gene promoters. This results in osteoblast differentiation, proliferation and survival and hence, increased bone formation. (B and C) Loss-of-function of LRP5 and Wnt prevent canonical Wnt signaling: Loss-of-function of LRP5 and Wnt prevent formation of the active Wnt-LRP 5/6-frizzled complex and prevent Wnt signaling. The cytoplasmic tail of LRP 5/6 remains unphosphorylated. Therefore, axin does not bind the receptor complex. GSK-3β activity is uninhibited and therefore leads to phosphorylation of β-catenin, targeting it for degradation. Cytoplasmic levels of β-catenin decrease. Therefore, there is less translocation of the protein to the nucleus. Target gene promoters of the Wnt signaling pathway are not activated. This results in decreased bone formation and increased bone resorption and hence, skeletal fragility and fractures. (D) Inhibition of canonical Wnt signaling by sclerostin: sclerostin is secreted by osteocytes. It binds to LRP 5/6, which prevents Wnt from binding to LRP 5/6 and its co-receptor, frizzled. Therefore, Wnt signaling is inhibited. Through the mechanisms described above (B and C), this results in decreased bone formation and increased bone resorption.
